1-hexadecanoyl-2-(5Z,8Z,11Z,14Z-eicosatetraenoyl)-sn-glycero-3-phospho-L-serine (cpd40534) in ModelSEED biochemistry

formula C42H73NO10P, charge -1; SMILES CCCCC/C=C\C/C=C\C/C=C\C/C=C\CCCC(=O)O[C@H](COC(=O)CCCCCCCCCCCCCCC)COP(=O)([O-])OC[C@H]([NH3+])C(=O)[O-]; InChIKey DKLQKRSJZISZKW-KNFJROLASA-M

Synonyms: (2S,8R,14Z,17Z,20Z,23Z)-2-azaniumyl-5-oxido-10-oxo-8-[(hexadecanoyloxy)methyl]-4,6,9-trioxa-5-phosphanonacosa-14,17,20,23-tetraen-1-oate 5-oxide; 1-C16:0-2-C20:4(omega-6)-phosphatidylserine(1-); 1-hexadecanoyl-2-(5Z,8Z,11Z,14Z)-icosatetraenoyl-sn-glycero-3-phosphoserine(1-)

ChEBI 75032

Formed in:
- Arachidonyl-CoA + 1-hexadecanoyl-sn-glycero-3-phospho-L-serine <=> CoA + 1-hexadecanoyl-2-(5Z,8Z,11Z,14Z-eicosatetraenoyl)-sn-glycero-3-phospho-L-serine (rxn50674)
Consumed in:
- H2O + 1-hexadecanoyl-2-(5Z,8Z,11Z,14Z-eicosatetraenoyl)-sn-glycero-3-phospho-L-serine => H+ + Palmitate + 2-(5Z,8Z,11Z,14Z)-eicosatetraenoyl-sn-glycero-3-phospho-L-serine (rxn51339)